Bifunctional NMNAT-ADPRPs (SEED subsystem)

Functional roles, each with the reactions it catalyses.

NAD kinase (EC 2.7.1.23)
  rxn00077: ATP + NAD <=> NADP + ADP + H+
  rxn10060: NAD + TTP <=> NADP + H+ + dTDP
Glutamine amidotransferase chain of NAD synthetase
  rxn00189: H2O + L-Glutamine => NH3 + L-Glutamate
  rxn00190: H2O + ATP + L-Glutamine + Deamido-NAD <=> NAD + PPi + AMP + L-Glutamate + H+
L-aspartate oxidase (EC 1.4.3.16)
  rxn00262: H2O + O2 + L-Aspartate => NH3 + H2O2 + Oxaloacetate
  rxn00338: O2 + L-Aspartate => H2O2 + Iminoaspartate
Quinolinate synthetase (EC 4.1.99.-)
  rxn02988: Glycerone-phosphate + Iminoaspartate => 2 H2O + Phosphate + H+ + Quinolinate
Quinolinate phosphoribosyltransferase [decarboxylating] (EC 2.4.2.19)
  rxn02402: CO2 + PPi + Nicotinate ribonucleotide <=> 2 H+ + PRPP + Quinolinate
Nicotinate phosphoribosyltransferase (EC 2.4.2.11)
  rxn01265: PPi + Nicotinate ribonucleotide <=> H+ + PRPP + Niacin
Nicotinamidase (EC 3.5.1.19)
  rxn00938: H2O + Nicotinamide <=> NH3 + Niacin
ADP-ribose pyrophosphatase (EC 3.6.1.13)
  rxn00775: H2O + ADPribose => AMP + 2 H+ + ribose-5-phosphate
Ribosylnicotinamide kinase (EC 2.7.1.22)
  rxn01671: ATP + N-Ribosylnicotinamide <=> ADP + H+ + Nicotinamide ribonucleotide
Nicotinamide-nucleotide adenylyltransferase, NadM family (EC 2.7.7.1)
  rxn00105: ATP + H+ + Nicotinamide ribonucleotide <=> NAD + PPi
Nicotinamide-nucleotide adenylyltransferase, NadR family (EC 2.7.7.1)
  rxn00105: ATP + H+ + Nicotinamide ribonucleotide <=> NAD + PPi
Nicotinate-nucleotide adenylyltransferase (EC 2.7.7.18)
  rxn02155: ATP + H+ + Nicotinate ribonucleotide <=> PPi + Deamido-NAD
NAD synthetase (EC 6.3.1.5)
  rxn00138: ATP + NH3 + Deamido-NAD <=> NAD + PPi + AMP + H+
Nicotinamide phosphoribosyltransferase (EC 2.4.2.12)
  rxn00941: PPi + Nicotinamide ribonucleotide <=> H+ + PRPP + Nicotinamide
Ribosyl nicotinamide transporter, PnuC-like
  rxn10181: Nicotinamide ribonucleotide [outside] <=> Nicotinamide ribonucleotide [inside]

Class: Experimental Subsystems > Supplement for the paper 2